One subsystem of Ankrah2021 - Genome scale metabolic model of Drosophila gut microbe Acetobacter pomorum (BioModels MODEL2002040003), a genome-scale metabolic model of Acetobacter pomorum: 1 reaction and 1 gene.

1. Beta-ketoacyl-ACP synthase (2), EC 2.3.1.180
   Acetyl-CoA + H+ + Malonyl-[acyl-carrier protein] -> Acetoacetyl-ACP + CO2 + Coenzyme A  (cytoplasm)
   Genes: ApDm4_0082

Subsystem: Membrane Lipid Metabolism